H3K36-met (Histone H3 lysine 36 methylated)
Signalling relations curated in SPIKE. Organism: Homo sapiens.

- Member of: H3 (complex)
- Upstream: KDM4A activates (+) the regulation of H3K36-unmet by H3K36-met by demethylation, acting on H3K36-met [Klose 2006, PMID 16732292]
- Upstream: H3K36-unmet activates (+) H3K36-met. Unreal regulation im the aim for map creation
- Upstream: KDM4C activates (+) the regulation of H3K36-unmet by H3K36-met by demethylation, acting on H3K36-met [Shi 2007, PMID 17909537]
- Upstream: KDM2B activates (+) the regulation of H3K36-unmet by H3K36-met by demethylation, acting on H3K36-met [Whetstine 2006, PMID 16603238]
- Upstream: KDM4B activates (+) the regulation of H3K36-unmet by H3K36-met by demethylation, acting on H3K36-met [Whetstine 2006, PMID 16603238]
- Upstream: KDM7A activates (+) the regulation of H3K36-unmet by H3K36-met by demethylation, acting on H3K36-met [Shi 2007, PMID 17218267]
- Upstream: KDM2A activates (+) the regulation of H3K36-unmet by H3K36-met by demethylation, acting on H3K36-met [Tsukada 2006, PMID 16362057]
- Downstream: H3K36-met activates (+) H3K36-unmet. Unreal regulation im the aim for map creation